Tbc1d7: innate immunity interactions
Curated in InnateDB. Organism: Mus musculus.

Complex of 3 interactors (physical association). coimmunoprecipitation, fibroblast, embryonic fibroblast cell line, PMID 17658474
Tbc1d7 interacts with Tal1 (physical association; Tbc1d7 dna). chromatin immunoprecipitation assay, hematopoietic progenitor cell, hematopoietic cell line, PMID 19346495